Stearoyl-[(hydroxy)phthioceranic acid synthase]
KEGG compound C22134
Also called: Stearoyl-[pcp]

Properties
  Formula: C34H63N4O10PSR2

Reactions
  (Stearoyl)adenylate + Peptidyl-carrier protein <=> AMP + Stearoyl-[(hydroxy)phthioceranic acid synthase] (R12394, EC 6.2.1.57)
  ATP + Octadecanoic acid + Peptidyl-carrier protein <=> AMP + Diphosphate + Stearoyl-[(hydroxy)phthioceranic acid synthase] (R12395, EC 6.2.1.57)

Comment
  Generic compound in reaction hierarchy

Cross-references
  PubChem: 405226325
